Pathway figure: Proposed mechanism for the fluorinative skeletal rearrangement of lumisantonin to access INT-2
Paper: The Fluorinative Skeletal Rearrangement of Lumisantonin: An Unanticipated Dual Role of Selectfluor. Ferdinand Woge, et al. J Org Chem. 2025 Jul 04;90(26). PMC13211770, S6
Automatic matches of the figure's words to Homo sapiens gene names (unchecked): UBA2, PTPN4, EMG1, WNT1, INTS1, C5, FGF3, INTS2, BCR, NLRP3, NR4A3, PTPN5, C1QA, C1QB, C1QC, C1R, C1S, DUOXA1

Caption: (A) Proposed mechanism for the fluorinative skeletal rearrangement of lumisantonin to access INT-2. (B) Proposed mechanistic pathways from INT-2 to products 2, 3, and 4. (C) Calculated pathway for lumisantonin fluorinative skeletal rearrangement at the (IEFPCM = MeCN) ωB97X-D/6-311++G(2d,2p)//ωB97X-D/6-31+G(d,p) level of theory. NCI surface plot computed at the B3LYP(D3BJ)/6-31G+** level of theory (isovalue = 0.3, min = −0.05 and max = 0.05) with stabilizing interactions depicted in green
